TGFBR3: innate immunity interactions
Curated in InnateDB. Organism: Homo sapiens.

- ACVRL1 interacts with TGFBR3 (physical association). anti tag coimmunoprecipitation, chondrocyte, PMID 18333754
- Complex of 6 interactors (physical association). cross-linking study, chondrocyte, PMID 18333754
- ENG interacts with TGFBR3 (physical association). coimmunoprecipitation, kidney cell line, PMID 16785228